Transcription factor: FOSB (FosB proto-oncogene, AP-1 transcription factor subunit)
Species: Homo sapiens
Database: CollecTRI
Content: signed transcription factor to target gene interactions collected from curated and text-mined resources

Activated targets (35):
- MMP2 (matrix metallopeptidase 2): ExTRI, NTNU curated; PMID 16699069
- PENK (proenkephalin): ExTRI, NTNU curated; PMID 8381898
- CDK2 (cyclin dependent kinase 2): GEREDB (sign from the factor's usual mode); PMID 7731685
- TNFSF10 (TNF superfamily member 10): ExTRI, NTNU curated; PMID 18644981
- MYC (MYC proto-oncogene, bHLH transcription factor): Pavlidis2021; PMID 21835891
- FASLG (Fas ligand): ExTRI, NTNU curated (sign from the factor's usual mode); PMID 12618758
- LGALS1 (galectin 1): GEREDB; PMID 15861185
- CD14 (CD14 molecule): GEREDB; PMID 18974019
- CCNE1 (cyclin E1): GEREDB (sign from the factor's usual mode); PMID 7731685
- NES (nestin): GEREDB (sign from the factor's usual mode); PMID 15861185
- DNAJB4 (DnaJ heat shock protein family (Hsp40) member B4): HTRI (sign from the factor's usual mode); PMID 17510411
- COL3A1 (collagen type III alpha 1 chain): ExTRI, NTNU curated; PMID 1903195
- OGA (O-GlcNAcase): ExTRI (sign from the factor's usual mode); PMID 22349397
- CD9 (CD9 molecule): ExTRI, NTNU curated (sign from the factor's usual mode); PMID 19381435
- TNC (tenascin C): ExTRI, NTNU curated; PMID 21996678
- GRIN1 (glutamate ionotropic receptor NMDA type subunit 1): ExTRI, NTNU curated (sign from the factor's usual mode); PMID 9712664
- CREB1 (cAMP responsive element binding protein 1): GEREDB; PMID 17434604, 20226774
- CCK (cholecystokinin): ExTRI, GEREDB, NTNU curated; PMID 20226774
- CDK5 (cyclin dependent kinase 5): ExTRI, GEREDB, NTNU curated; PMID 11268215, 16242410
- TNF (tumor necrosis factor): CytReg, ExTRI, NTNU curated; PMID 9826775
- CCND1 (cyclin D1): ExTRI, GEREDB, NTNU curated; PMID 9710644
- BGLAP (bone gamma-carboxyglutamate protein): ExTRI, NTNU curated; PMID 8612540
- GRIN2A (glutamate ionotropic receptor NMDA type subunit 2A): GEREDB; PMID 17434604
- SMAD1 (SMAD family member 1): GEREDB; PMID 18433296
- IL2 (interleukin 2): CytReg, ExTRI, NTNU curated; PMID 7989759, 9171236
- ITGA2B (integrin subunit alpha 2b): ExTRI, NTNU curated; PMID 19381435
- DRD2 (dopamine receptor D2): GEREDB; PMID 17434604
- CCN2 (cellular communication network factor 2): ExTRI, NTNU curated; PMID 21996678
- SERPINB2 (serpin family B member 2): ExTRI, NTNU curated; PMID 22334683
- TH (tyrosine hydroxylase): ExTRI, NTNU curated (sign from the factor's usual mode); PMID 7909583
- IL11 (interleukin 11): CytReg, ExTRI, NTNU curated; PMID 19665600, 20927330, 21931225
- TIMP1 (TIMP metallopeptidase inhibitor 1): ExTRI, GEREDB, NTNU curated, TRRUST (sign from the factor's usual mode); PMID 10051488, 11337499
- GFAP (glial fibrillary acidic protein): GEREDB; PMID 15861185
- CXCL8 (C-X-C motif chemokine ligand 8): CytReg, TRRUST; PMID 20826776
- TGFB1 (transforming growth factor beta 1): CytReg, TRRUST; PMID 10843986

Repressed targets (4):
- MAP2 (microtubule associated protein 2): GEREDB; PMID 15861185
- FOS (Fos proto-oncogene, AP-1 transcription factor subunit): ExTRI, NTNU curated; PMID 1648531, 1900040
- ALB (albumin): GEREDB; PMID 1417179
- FOSB (FosB proto-oncogene, AP-1 transcription factor subunit): ExTRI, NTNU curated; PMID 1741260
